A KEGG ortholog group

Reactions catalysed:
- UDP-N-acetyl-D-glucosamine + 1-Phosphatidyl-D-myo-inositol <=> UDP + G00143 (R05916)

Pathways:
- Glycosylphosphatidylinositol (GPI)-anchor biosynthesis (map00563)
- Metabolic pathways (map01100)

Modules:
- GPI-anchor biosynthesis, core oligosaccharide (M00065)

Diseases:
- Early infantile epileptic encephalopathy (H00606)
- Inherited glycosylphosphatidylinositol deficiencies (H01489)

Functional classification:
- Glycosyltransferase reactions [br08203.html] > N-Acetylglucosaminyltransferase reactions

Name of this ortholog: phosphatidylinositol N-acetylglucosaminyltransferase subunit P
KEGG ortholog K03861
Symbol: PIGP, GPI19, DSCR5

Genes in model organisms:
- Homo sapiens (human): PIGP
- Mus musculus (house mouse): Pigp
- Drosophila melanogaster (fruit fly): PIG-P
- Saccharomyces cerevisiae (budding yeast): GPI19
- Arabidopsis thaliana (thale cress): AT1G61280, AT2G39445
- Rattus norvegicus (rat): Pigp
- Danio rerio (zebrafish): pigp
- Schizosaccharomyces pombe (fission yeast): mug84
- Oryza sativa japonica (Japanese rice): 107277657, 4349445

References:
- Watanabe R et al. Initial enzyme for glycosylphosphatidylinositol biosynthesis requires PIG-P and is regulated by DPM2. EMBO J 19:4402-11 (2000) doi:10.1093/emboj/19.16.4402
